Myo-Inositol: Pharmacokinetics, Biological Functions, and Therapeutic Potential in Liver Protection: Insights from Preclinical Models
Myo-Inositol: Pharmacokinetics, Biological Functions, and Therapeutic Potential in Liver Protection: Insights from Preclinical Models. Tomasz Antonowski, et al. Antioxidants (Basel). 2026 Mar;15(3). PMC13024216, F2

Pathways of drug absorption, distribution, and elimination in the body
